RRI1 (SGD:S000002375)
Organism: Saccharomyces cerevisiae S288C
Type: Gene Ontology causal activity model

Annotated activities:
- RRI1 has metalloendopeptidase activity [mutant phenotype: PMID 12183637]
- RRI1 acts in positive regulation of ergosterol biosynthetic process [mutant phenotype: PMID 24164706]
- RRI1 acts in protein deneddylation [mutant phenotype: PMID 12186635]
- RRI1 acts in protein deneddylation (input CDC53) [mutant phenotype: PMID 24164706]
- RRI1 acts in cellular response to pheromone (part of conjugation with cellular fusion) [mutant phenotype: PMID 12446563]
- RRI1 has zinc ion binding [automatically integrated combinatorial: PMID 30358795]
Other statements:
- RRI1 (part of COP9 signalosome) [direct assay: PMID 12446563]